PRM2: pathway-derived functional interactions
Reactome functional interaction network. Organism: Homo sapiens.

PRM2 is acted on by [catalysis] SRPK1.
PRM2 is acted on by [expression control] FOXA1, FOXA2, HNF4G, RXRA.